Pathway figure: Metabolic Rewiring by NRF2
Paper: NRF2: KEAPing tumors protected. Ray Pillai, et al. Cancer Discov. ;12(3):625-643. PMC8904278, F3
Candidate Homo sapiens genes, from OCR of the figure and alias matching: PHGDH, PSAT1, PSPH, G6PD, PGLS, TKT, GPX4, GCLM, GCLC, GSS, SLC1A5, SLC7A11, SLC3A2
Candidate Mus musculus genes, from OCR of the figure and alias matching: thf, Phgdh, Psat1, Psph, Pgls, Tkt, Tal, Gpx4, Gclm, Gclc, Gss, Slc1a5, Slc7a11, Slc3a2

Caption: Activation of NRF2 dramatically enhances generation of glutathione by increasing synthesis of glutathione from intracellular glutamate, cysteine, and glycine. Intracellular glutamate is derived from glutamine through GLS-1. Cystine is imported by the NRF2 target SLC7A11. Serine and glycine are synthesized via NRF2 dependent processes. NADPH is synthesized to support redox metabolism by the pentose phosphate pathway. GLS-1 and SLC7A11 function can be impaired by CB-839 and erastin respectively.PHGD, phosphoglycerate dehydrogenase; PSAT1, phosphoserine aminotransferase; PSPH, phosphoserine phosphatase; SHMT, serine hydroxymethyltransferase; G6PD, glucose-6-phopshate dehydrogenase; PGLS, 6-phosphogluconolactonase; 6PGD, 6-phosphogluctonate dehydrogenase; TKT, transketolase; TAL, transaldolase; GPX4, glutathione peroxidase 4; GR, glutathione reductase; GLS1, glutaminase 1; GCLC, glutamate-cysteine ligase catalytic subunit; GCLM, glutamate-cysteine ligase modifier subunit; GSS, glutathione synthetase; TR, thioredoxin; NAD(P)H, nicotinic adenine dinucleotide (phosphate); PUFA, polyunsaturated fatty acid; THF, tetrahydrofolate
